Automatic matches of the figure's words to Homo sapiens gene names (unchecked): MFAP1, PDE3B, PRKAR1A, PRKACG, PRKAR1B, PRKACA, PRKACB, PRKAR2B, PRKG1, NOS3, NT5C2, PRKAR2A, PDE3A, SGCB

Caption: Proposed signalling pathway linking impaired nitric oxide bioavailability to PDE3 function. In healthy lymphatic endothelium (A), basal nitric oxide production leads to cGMP production that then inhibits PDE3 (also known as the cGMP-inhibited PDE). In combination, basal levels of cAMP and cGMP lead to a low basal permeability of ∼2 × 10−7 cm/s. In type II diabetes (B), lymphatic endothelium loses its ability to produce nitric oxide and, as a result, cGMP levels fall. This relieves the inhibition of PDE3 (dashed line). At the same time, high insulin and leptin concentrations are known to phosphorylate and activate PDE3. PDE3 then hydrolyzes intracellular cAMP, which normally maintains a low permeability, leading to loss of endothelial barrier function.
Paper: Lymphatic vascular integrity is disrupted in type 2 diabetes due to impaired nitric oxide signalling. Joshua P. Scallan, et al. Cardiovasc Res. 2015 Jul 1;107(1):89-97. PMC4490202, Figure 8
Pathway figure: Proposed signalling pathway linking impaired nitric oxide bioavailability to PDE3 function
